(See previous page)
Quasi-programmed aging of budding yeast: a trade-off between programmed processes of cell proliferation, differentiation, stress response, survival and death defines yeast lifespan. Anthony Arlia-Ciommo, et al. Cell Cycle. 2014 Nov 1;13(21):3336-3349. PMC4614525, Figure 3

(See previous page). Some cellular processes in chronologically aging yeast are integrated into a biomolecular network. A stepwise progression of the network through a series of lifespan checkpoints existing in logarithmic (L), diauxic (D), post-diauxic (PD) and stationary (ST) growth phases is monitored by master regulator proteins. At each of the lifespan checkpoints, certain checkpoint-specific master regulator proteins respond to age-related changes in the intracellular concentrations of some key metabolites by modulating the rates and efficiencies of the longevity-defining cellular processes integrated into the network. Such action of master regulator proteins establishes the pace of cellular aging and defines yeast chronological lifespan. Activation arrows and inhibition bars signify pro-aging processes (shown in green color) or anti-aging processes (shown in red color). Pro-aging or anti-aging master regulator proteins are presented in green color or red color, respectively. Pro-aging or anti-aging metabolites are displayed in green color or red color, respectively. Ac-CoA, acetyl-CoA; ATG, components of the protein machinery involved in autophagy; ETC, electron transport chain; EtOH, ethanol; FFA, non-esterified (“free”) fatty acids; GLR, glutathione reductase; PPP, the pentose phosphate pathway; PKA, protein kinase A; TCA, tricarboxylic acid cycle; TORC1, target of rapamycin complex 1; TRR, thioredoxin reductase; ΔΨ, electrochemical potential across the inner mitochondrial membrane.

Text mining of the figure suggests these Homo sapiens genes: PRKAR1A, PRKACB, PRKACG, PRKACA, PRKAR2B, CHEK2, GLRA2, PRKAR1B, ELP1, CRTC1, PRKAR2A
